Organism: Pseudomonas aeruginosa PAO1
Location: Cytoplasmic
General function: lipid A biosynthetic process
Specific function: pyrophosphatase activity

Gene Ontology
Component: cytoplasm
Function: pyrophosphatase activity
Process: lipid A biosynthetic process

Protein: conserved hypothetical protein (PA1792); also called ybbF